Gluconeogenesis in Corynebacterium jeikeium (strain K411)

Class: Carbohydrate biosynthesis

Member: Phosphoenolpyruvate carboxykinase [GTP], gene pckG (jk0151), UniProt Q4JY04, EC 4.1.1.32
  oxaloacetate + GTP = phosphoenolpyruvate + GDP + CO2 [RHEA:10388]
  Cofactors: Mn(2+)
  Location: Cytoplasm
  Function: Catalyzes the conversion of oxaloacetate (OAA) to phosphoenolpyruvate (PEP), the rate-limiting step in the metabolic pathway that produces glucose from lactate and other precursors derived from the citric acid cycle.
  Evidence for the pathway: by sequence model
Member: Glucose-6-phosphate isomerase, gene pgi (jk0449), UniProt Q4JX51, EC 5.3.1.9
  alpha-D-glucose 6-phosphate = beta-D-fructose 6-phosphate [RHEA:11816]
  Location: Cytoplasm
  Evidence for the pathway: by sequence model
